steryl-ester acylhydrolase
KEGG reaction R02115

Equation
Steryl ester + H2O <=> Sterol + Fatty acid

Compounds
* H2O (C00001, H2O)
* Fatty acid (C00162, CHO2R)
* Sterol (C00370, C17H28O)
* Steryl ester (C01958, C18H27O2R)

Substrate-product pairs
* Sterol / Steryl ester (RC00055)
* Fatty acid / Steryl ester (RC00523)

Enzymes
* sterol esterase (EC 3.1.1.13)

Comment
* general reaction (see R01462)

Cross-references
* RHEA: 10103
